Fatty acid metabolism in Pongo abelii (Sumatran orangutan) (Pongo pygmaeus abelii)

Class: Lipid metabolism

Member: Cytochrome P450 4V2, gene CYP4V2, UniProt Q5RCN6, EC 1.14.14.79, 1.14.14.80
  dodecanoate + reduced [NADPH--hemoprotein reductase] + O2 => 12-hydroxydodecanoate + oxidized [NADPH--hemoprotein reductase] + H2O + H(+) [RHEA:38947]
  tetradecanoate + reduced [NADPH--hemoprotein reductase] + O2 => 14-hydroxytetradecanoate + oxidized [NADPH--hemoprotein reductase] + H2O + H(+) [RHEA:40203]
  hexadecanoate + reduced [NADPH--hemoprotein reductase] + O2 => 16-hydroxyhexadecanoate + oxidized [NADPH--hemoprotein reductase] + H2O + H(+) [RHEA:40199]
  (5Z,8Z,11Z,14Z,17Z)-eicosapentaenoate + reduced [NADPH--hemoprotein reductase] + O2 => 20-hydroxy-(5Z,8Z,11Z,14Z,17Z)-eicosapentaenoate + oxidized [NADPH--hemoprotein reductase] + H2O + H(+) [RHEA:39791]
  (4Z,7Z,10Z,13Z,16Z,19Z)-docosahexaenoate + reduced [NADPH--hemoprotein reductase] + O2 => 22-hydroxy-(4Z,7Z,10Z,13Z,16Z,19Z)-docosahexaenoate + oxidized [NADPH--hemoprotein reductase] + H2O + H(+) [RHEA:40155]
  Cofactors: heme
  Regulation: Inhibited by N-hydroxy-N'-(4-n-butyl-2-methylphenyl formamidine)(HET0016) with an IC(50) of 38 nM.
  Location: Endoplasmic reticulum membrane; Single-pass membrane protein
  Evidence for the pathway: by similarity
